Epigenetic Regulation of the Wnt/Beta-Catenin Signaling Pathway in Cancer
Epigenetic Regulation of the Wnt/β-Catenin Signaling Pathway in Cancer. Ankita Sharma, et al. Front Genet. 2021;12:681053. PMC8450413, F2

Components of non-canonical Wnt signaling pathway. The non-canonical Wnt pathway is independent of β-catenin. Wnt activation leads to complex formation between ROR and Frizzled which allows activation of Disheveled. Disheveled is then able to activate DAAM1 and RHOA GTPase. RHOA in turn activates ROCK. Activation of ROCK and JNK leads to cytoskeletal remodeling. Wnt/Ca+signaling involves activation of Disheveled upon Wnt activation, followed by activation of PLC. PLC activates the downstream effectors PKC, Calcineurin, and CAMKII via release of Ca+. These factors drive NFAT mediated transcriptional program and cytoskeletal changes.

Text mining of the figure suggests these Homo sapiens genes: RYK, RHOA, JUN, DAAM1, ATF2, CDC42
Text mining of the figure suggests these Mus musculus genes: pcp, Ryk, Rhoa, Jun, Daam1, Atf2, Cdc42
